Pathway figure: The Nodal signaling pathway during establishment of the LR asymmetry in amphioxus
Paper: The Nodal signaling pathway controls left-right asymmetric development in amphioxus. Vladimir Soukup, et al. EvoDevo. 2015;6:5. PMC4423147, F8
Possible Mus musculus genes, matched automatically to the figure's text: Nodal, Gdf1, Gdf3, Lhx3, Foxq1, Dkk2, Dkk4, Dkk1

Caption: Model of the Nodal signaling pathway during establishment of the LR asymmetry in amphioxus. Dashed lines mark proposed interactions based on the data from other chordates. Gray text denotes inhibition of expression of the respective factors. During neurulation, Nodal and its co-ligand Gdf1/3 are expressed symmetrically. However, right-sided inhibition of Nodal by Cerberus results in propagation of the pathway on the left side, where Nodal activates expression of Nodal, Gdf1/3, Lefty, and Pitx and inhibits expression of Cerberus. We propose that during the course of later development, Pitx interacts with organ-specific factors and promotes left-side specific morphogenesis. Anteriorly, Pitx is proposed to interact with Pit1 and to activate expression of Lhx3 to promote differentiation of cell types within the preoral pit. Slightly more posterior, Pitx is proposed to regulate expression of Dkk1/2/4, which inhibits Wnt/β-catenin signaling, and thus promotes fusion of ectoderm and endoderm epithelia during morphogenesis of the mouth opening. The mechanism underlying activation of expression of factors responsible for right-sided morphogenesis is currently unknown. csg, club-shaped gland; en, endostyle; fgs, first gill slit; m, mouth; pp, preoral pit.
